Text mining of the figure suggests these Homo sapiens genes: NLRP3, ABCG2, PDZK1, TLR2

Caption: TLR4-NLRP3 inflammasome and PI3K/Akt signaling pathway modulated expression of PDZK1 and ABCG2 stimulated by soluble uric acid in human intestinal cells. Soluble uric acid interacted with TLR2 or TLR4, initiating the formation of caspase-1 by recruiting the NLRP3 inflammasome, which is comprised of NLRP3, ASC, and pro-caspase-1, and activated the PI3K/Akt signaling pathway by phosphorylating Ser473 and Thr450 on Akt. Activation of caspase-1 and Akt increased the expression of PDZK1, which upregulated the expression of ABCG2. ABCG2 ATP-binding cassette transporter, subfamily G, member 2, ASC apoptosis-associated speck-like protein-containing a CRAD, LPS lipopolysaccharide, NLRP3 NOD-like receptor superfamily, pyrin domain containing 3, PDZK1 PDZ domain containing 1, PI3K/Akt phosphatidylinositol-4, 5-bisphosphate 3-kinase/protein kinase B, TLR Toll-like receptor, UA uric acid
Paper: Soluble uric acid increases PDZK1 and ABCG2 expression in human intestinal cell lines via the TLR4-NLRP3 inflammasome and PI3K/Akt signaling pathway. Mo Chen, et al. Arthritis Res Ther. 2018;20:20. PMC5803867, F6
Pathway figure: TLR4-NLRP3 inflammasome and PI3K/Akt signaling pathway
